# COP9 signalosome complex subunit 6
KEGG ortholog K12179
Symbol: COPS6, CSN6

Functional classification:
KEGG Orthology (KO) > Brite Hierarchies > Protein families: genetic information processing > Ubiquitin system
Ubiquitin system > Deubiquitinating enzyme (DUB) > UBL-specific proteases (ULPs) > COP9 signalosome (CSN) complex

Genes in model organisms:
Homo sapiens (human): COPS6
Mus musculus (house mouse): Cops6
Drosophila melanogaster (fruit fly): CSN6
Caenorhabditis elegans (nematode): csn-6
Arabidopsis thaliana (thale cress): CSN6B, CSN6A
Rattus norvegicus (rat): Cops6
Danio rerio (zebrafish): cops6
Oryza sativa japonica (Japanese rice): 4345944

References:
Groisman R et al. The ubiquitin ligase activity in the DDB2 and CSA complexes is differentially regulated by the COP9 signalosome in response to DNA damage. Cell 113:357-67 (2003) doi:10.1016/S0092-8674(03)00316-7
